Complex: CNR1-OPRM1 copmplex
Species: Homo sapiens
Database: CORUM
Functions: G protein-coupled receptor signaling pathway; G protein-coupled opioid receptor signaling pathway; cannabinoid signaling pathway
Cell line: HEK-293 cells
Purification: bioluminescence resonance energy transfer
Reference: PMID 16682964

Subunits (2):
- CNR1 (cannabinoid receptor 1): Cannabinoid receptor 1
- OPRM1 (opioid receptor mu 1): Mu-type opioid receptor
